N(7)-methylguanine-tRNA biosynthesis in Clostridium perfringens (strain ATCC 13124 / DSM 756 / JCM 1290 / NCIMB 6125 / NCTC 8237 / Type A)

Class: tRNA modification

Member: tRNA (guanine-N(7)-)-methyltransferase, gene trmB (CPF_0427), UniProt Q0TU06, EC 2.1.1.33
  guanosine(46) in tRNA + S-adenosyl-L-methionine = N(7)-methylguanosine(46) in tRNA + S-adenosyl-L-homocysteine [RHEA:42708]
  Evidence for the pathway: by sequence model
